Protoheme biosynthesis in Gallus gallus (Chicken)

Class: Porphyrin-containing compound metabolism

Sub-pathway: protoheme from protoporphyrin-IX
Step 1 of 1: Ferrochelatase, mitochondrial, gene FECH, UniProt O42479, EC 4.98.1.1
  protoporphyrin IX + Fe(2+) => heme b + 2 H(+) [RHEA:22584] PMID:9808757
  Cofactors: [2Fe-2S] cluster
  Location: Mitochondrion inner membrane; Peripheral membrane protein; Matrix side
  Function: Catalyzes the ferrous insertion into protoporphyrin IX.
  Evidence for the pathway: experimental (PMID:9808757)
